UDP-4-amino-4,6-dideoxy-N-acetyl-beta-L-altrosamine N-acetyltransferase
Rhea reaction RHEA:34155

Enzyme classification: EC 2.3.1.202, UDP-4-amino-4,6-dideoxy-N-acetyl-beta-L-altrosamine N-acetyltransferase
Equation: UDP-4-amino-4,6-dideoxy-N-acetyl-beta-L-altrosamine + acetyl-CoA = UDP-2,4-diacetamido-2,4,6-trideoxy-beta-L-altrose + CoA + H(+)
Left side:
- UDP-4-amino-4,6-dideoxy-N-acetyl-beta-L-altrosamine [UDP-4-amino-4,6-dideoxy-L-N-acetyl-β-L-altrosamine(1−)]: CHEBI:63389; formula C17H27N4O15P2, charge -1; SMILES CC(=O)N[C@H]1[C@@H](OP(=O)([O-])OP(=O)([O-])OC[C@H]2O[C@@H](n3ccc(=O)[nH]c3=O)[C@H](O)[C@@H]2O)O[C@@H](C)[C@H]([NH3+])[C@@H]1O
- acetyl-CoA [acetyl-CoA(4−)]: CHEBI:57288; formula C23H34N7O17P3S, charge -4; SMILES CC(=O)SCCNC(=O)CCNC(=O)[C@H](O)C(C)(C)COP(=O)([O-])OP(=O)([O-])OC[C@H]1O[C@@H](n2cnc3c(N)ncnc32)[C@H](O)[C@@H]1OP(=O)([O-])[O-]
Right side:
- UDP-2,4-diacetamido-2,4,6-trideoxy-beta-L-altrose [UDP-2,4-diacetamido-2,4,6-trideoxy-β-L-altrose(2−)]: CHEBI:63417; formula C19H28N4O16P2, charge -2; SMILES CC(=O)N[C@@H]1[C@H](O)[C@@H](NC(C)=O)[C@@H](OP(=O)([O-])OP(=O)([O-])OC[C@H]2O[C@@H](n3ccc(=O)[nH]c3=O)[C@H](O)[C@@H]2O)O[C@H]1C
- CoA [coenzyme A(4−)]: CHEBI:57287; formula C21H32N7O16P3S, charge -4; SMILES CC(C)(COP(=O)([O-])OP(=O)([O-])OC[C@H]1O[C@@H](n2cnc3c(N)ncnc32)[C@H](O)[C@@H]1OP(=O)([O-])[O-])[C@@H](O)C(=O)NCCC(=O)NCCS
- H(+) [hydron]: CHEBI:15378; formula H, charge 1; SMILES [H+]
Reaction SMILES (left to right): CC(=O)N[C@H]1[C@@H](OP(=O)([O-])OP(=O)([O-])OC[C@H]2O[C@@H](N3C=CC(=O)NC3=O)[C@H](O)[C@@H]2O)O[C@@H](C)[C@H]([NH3+])[C@@H]1O.CC(=O)SCCNC(=O)CCNC(=O)[C@H](O)C(C)(C)COP(=O)([O-])OP(=O)([O-])OC[C@H]1O[C@@H](N2C=NC3=C2N=CN=C3N)[C@H](O)[C@@H]1OP(=O)([O-])[O-]>>CC(=O)N[C@@H]1[C@H](O)[C@@H](NC(C)=O)[C@@H](OP(=O)([O-])OP(=O)([O-])OC[C@H]2O[C@@H](N3C=CC(=O)NC3=O)[C@H](O)[C@@H]2O)O[C@H]1C.CC(C)(COP(=O)([O-])OP(=O)([O-])OC[C@H]1O[C@@H](N2C=NC3=C2N=CN=C3N)[C@H](O)[C@@H]1OP(=O)([O-])[O-])[C@@H](O)C(=O)NCCC(=O)NCCS.[H+]
Status: approved, chemically balanced.
Cross-references: MetaCyc RXN-10000; KEGG R09842

Enzymes curated in Swiss-Prot (1 proteins, 1 organisms):
- Helicobacter pylori (strain ATCC 700392 / 26695) (Campylobacter pylori): pseH, UDP-4-amino-4,6-dideoxy-N-acetyl-beta-L-altrosamine N-acetyltransferase (O25094; experimental; PMID:16751642)

Literature: PMID:16751642
